Paclitaxel (part 1 of 2)
Rattus norvegicus, Comparative Toxicogenomics Database, MeSH D017239

Paclitaxel results in increased expression of mRNA:
- Apbb1ip, Bcl6b, Btnl8, C1qa, C1qb, C1qc, C1s, C3, C4a, Ccl21, Cd14, Cd163, Cebpd, Cfb, Cfd, Chi3l1, Clec10a, Clec4a3, Coch, Cp, Ctss, Cxcl1, Cxcl14, Emp1, Ephx2, F13a1, Fcgr2b, Fcgr2a, Gjb2, Gjb6, Gpnmb, Igfbp6, Kcnj16, Krt19, Lbp, Lilrb4, Mcpt1, Mmp3, Mpzl2, Mrc1, Nupr1, Obp3, Pla2g2a, Pla2g2d, Rt1-ec2, Selp, Serpina3n, Slc6a20a, Sned1, Stra6, Uchl5, Vcan (PMID 18754875)
- Abcc4, Amacr, Atp2a2, Cdk16, Ctse, Ctsk, Cyp1a2, Cyp4a1, Ech1, G0s2, G6pc1, Gckr, Gtf2a2, Hacl1, Hmgcs2, Irf7, Ldha, Ly6c, Men1, Nme1, Oat, Oxt, Pccb, Plcl1, Scg5, Serpinb6b, Slc22a3, Sult2a1, Tnp2, Tsnax, Ywhaz (PMID 15585946)
- Bax, Casp3, Il6, Map1lc3a, Map1lc3b, Mapk14, Mmp2, Mmp9, Nfkb1 (PMID 35921949)
- Atf6, Eif2ak3, Ern1, Hspa5 (PMID 36966900)
- Il1b, Itgam, Tnf (PMID 17174526)
- E2f1 (PMID 27496854)
- Hcn2 (PMID 36029805)
- Irf8 (PMID 30414958)
- Rarb (PMID 21865574)

Paclitaxel results in decreased expression of mRNA:
- Btg2, Cyp7a1, Dnase1l3, Fgb, Hmbs, Ip6k1, Nfe2l2, Ptger4, Sgk1, Slc28a2, Tmem176a (PMID 15585946)
- Amh, Cat, Dazl, Ddx4, Gpx2, Gsr, Gsta5, Sod1 (PMID 37949423)
- Grn, Notch1, Slpi (PMID 35662665)
- Bcl2, Hmox1 (PMID 35921949)
- Akt2 (PMID 36966900)
- Kcns1 (PMID 36029805)
- Mfn2 (PMID 28587902)
- Myc (PMID 27496854)
- Wdr35 (PMID 18472094)

Paclitaxel results in increased expression of protein:
- Bdnf, Camk2a, Cnr2, Gria1, Grin2b, Il6, Irf8, P2rx4 (PMID 30414958)
- Il1b, Mlkl, Ripk3, Tnf (PMID 34056794)
- Atf3, Cd68, Gfap (PMID 16854522)
- Il20, Mpo, Nefl (PMID 35662665)
- Bax, Casp3 (PMID 35921949)
- Calca, Tac1 (PMID 15033348)
- Fis1, Hspa5 (PMID 26732598)
- Jun, Npy (PMID 17686523)
- CYP3A4 (PMID 15918522)
- Nos2 (PMID 37949423)
- Uchl1 (PMID 16797537)

Paclitaxel analog results in increased expression of mRNA:
- Akr1b7, Cd36, Cdk16, Ctse, Ctsk, Cyp2c12, G0s2, Gtf2a2, Hspa1l, Ldha, Mapk9, Oat, Oxt, Plcl1, Serpinb6b, Sigmar1, Sult2a1, Sult2a6, Tnp2, Tsc22d3, Tsnax, Ywhaz (PMID 15585946)

Paclitaxel results in decreased expression of protein:
- Slc1a1, Slc1a2, Slc1a3 (PMID 16361064)
- Hdac4, Hmgb1 (PMID 27474498)
- Bcl2 (PMID 35921949)
- Calca (PMID 26883566)
- Ngf (PMID 21865574)
- Phgdh (PMID 21118710)
- Slc12a5 (PMID 30414958)

Paclitaxel results in decreased activity of protein:
- Cat (PMID 36966900)
- Cyp2e1 (PMID 24882083)
- Gsr (PMID 37949423)

Paclitaxel results in increased phosphorylation of protein:
- Creb1, Rela (PMID 30414958)

Paclitaxel results in decreased phosphorylation of protein:
- Mapk1, Mapk3 (PMID 35662665)

Paclitaxel results in increased activity of protein:
- Casp3 (PMID 35662665)

Paclitaxel results in increased expression of protein alternative form:
- Fosb (PMID 30414958)

Paclitaxel results in increased expression of:
- Mmp3 (PMID 18754875)

Paclitaxel results in increased secretion of protein alternative form:
- Tac1 (PMID 21233199)

Paclitaxel analog results in decreased expression of mRNA:
- Tmem176a (PMID 15585946)

Interactions in context:
- Hesperidin inhibits the reaction [Paclitaxel results in decreased expression of AKT2 mRNA] (PMID 36966900)
- parthenolide inhibits the reaction [Paclitaxel results in decreased expression of AMH mRNA] (PMID 37949423)
- 2-(2-amino-3-methoxyphenyl)-4H-1-benzopyran-4-one inhibits the reaction [Trimetazidine inhibits the reaction [Paclitaxel results in increased expression of ATF3 protein]] (PMID 35662665)
- Minocycline inhibits the reaction [Paclitaxel results in increased expression of ATF3 protein] (PMID 21050491)
- Trimetazidine inhibits the reaction [Paclitaxel results in increased expression of ATF3 protein] (PMID 35662665)
- Hesperidin inhibits the reaction [Paclitaxel results in increased expression of ATF6 mRNA] (PMID 36966900)
- Paclitaxel promotes the reaction [Cadmium results in increased expression of ATG5 protein] (PMID 26582496)
- Hesperidin inhibits the reaction [Paclitaxel results in increased expression of BAX mRNA] (PMID 35921949, 36966900)
- Hesperidin inhibits the reaction [Paclitaxel results in increased expression of BAX protein] (PMID 35921949, 36966900)
- Hesperidin inhibits the reaction [Paclitaxel results in decreased expression of BCL2 mRNA] (PMID 35921949, 36966900)
- Hesperidin inhibits the reaction [Paclitaxel results in decreased expression of BCL2 protein] (PMID 35921949, 36966900)
- 1-((3-benzyl-3-methyl-2,3-dihydro-1-benzofuran-6-yl)carbonyl)piperidine inhibits the reaction [Paclitaxel results in increased expression of BDNF protein] (PMID 30414958)
- 3-methyladenine inhibits the reaction [[Paclitaxel co-treated with Cadmium] results in increased expression of BECN1 protein] (PMID 26582496)
- [Paclitaxel co-treated with Cadmium] results in increased expression of BECN1 protein (PMID 26582496)
- Paclitaxel inhibits the reaction [Paclitaxel promotes the reaction [Cadmium results in increased expression of BECN1 mRNA]] (PMID 26582496)
- Paclitaxel promotes the reaction [Cadmium results in increased expression of BECN1 mRNA] (PMID 26582496)
- Cromolyn Sodium inhibits the reaction [Paclitaxel results in increased expression of CALCA protein] (PMID 15033348)
- Paclitaxel inhibits the reaction [Capsaicin results in increased secretion of CALCA protein] (PMID 26883566)
- Paclitaxel inhibits the reaction [Potassium results in increased secretion of CALCA protein] (PMID 26883566)
- pemirolast inhibits the reaction [Paclitaxel results in increased expression of CALCA protein] (PMID 15033348)
- 1-((3-benzyl-3-methyl-2,3-dihydro-1-benzofuran-6-yl)carbonyl)piperidine inhibits the reaction [Paclitaxel results in increased expression of CAMK2A protein] (PMID 30414958)
- 2-(2-amino-3-methoxyphenyl)-4H-1-benzopyran-4-one inhibits the reaction [Trimetazidine inhibits the reaction [Paclitaxel results in increased activity of CASP3 protein]] (PMID 35662665)
- Hesperidin inhibits the reaction [Paclitaxel results in increased expression of CASP3 mRNA] (PMID 35921949, 36966900)
- Hesperidin inhibits the reaction [Paclitaxel results in increased expression of CASP3 protein] (PMID 35921949, 36966900)
- Trimetazidine inhibits the reaction [Paclitaxel results in increased activity of CASP3 protein] (PMID 35662665)
- Hesperidin inhibits the reaction [Paclitaxel results in decreased activity of CAT protein] (PMID 36966900)
- parthenolide inhibits the reaction [Paclitaxel results in decreased activity of CAT protein] (PMID 37949423)
- parthenolide inhibits the reaction [Paclitaxel results in decreased expression of CAT mRNA] (PMID 37949423)
- [1-((3-benzyl-3-methyl-2,3-dihydro-1-benzofuran-6-yl)carbonyl)piperidine binds to and results in increased activity of CNR2 protein] which results in decreased susceptibility to Paclitaxel (PMID 18846037)
- 1-((3-benzyl-3-methyl-2,3-dihydro-1-benzofuran-6-yl)carbonyl)piperidine inhibits the reaction [Paclitaxel results in increased expression of CNR2 protein] (PMID 30414958)
- [3-(1,1-dimethyl-heptyl)-1-9-dihydroxy-benzo(c)chromen-6-one binds to and results in increased activity of CNR2 protein] which results in decreased susceptibility to Paclitaxel (PMID 18664590)
- [AM 1241 binds to and results in increased activity of CNR2 protein] which results in decreased susceptibility to Paclitaxel (PMID 18664590)
- iodopravadoline inhibits the reaction [[1-((3-benzyl-3-methyl-2,3-dihydro-1-benzofuran-6-yl)carbonyl)piperidine binds to and results in increased activity of CNR2 protein] which results in decreased susceptibility to Paclitaxel] (PMID 18846037)
- SR 144528 inhibits the reaction [[3-(1,1-dimethyl-heptyl)-1-9-dihydroxy-benzo(c)chromen-6-one binds to and results in increased activity of CNR2 protein] which results in decreased susceptibility to Paclitaxel] (PMID 18664590)
- SR 144528 inhibits the reaction [[AM 1241 binds to and results in increased activity of CNR2 protein] which results in decreased susceptibility to Paclitaxel] (PMID 18664590)
- 1-((3-benzyl-3-methyl-2,3-dihydro-1-benzofuran-6-yl)carbonyl)piperidine inhibits the reaction [Paclitaxel results in increased phosphorylation of CREB1 protein] (PMID 30414958)
- turmeric extract affects the reaction [Paclitaxel results in decreased activity of CYP2E1 protein] (PMID 24882083)
- Plant Extracts inhibits the reaction [Paclitaxel results in increased expression of CYP3A4 protein] (PMID 15918522)
- parthenolide inhibits the reaction [Paclitaxel results in decreased expression of DAZL mRNA] (PMID 37949423)
- royal jelly inhibits the reaction [Paclitaxel results in increased expression of E2F1 mRNA] (PMID 27496854)
- Hesperidin inhibits the reaction [Paclitaxel results in increased expression of EIF2AK3 mRNA] (PMID 36966900)
- Hesperidin inhibits the reaction [Paclitaxel results in increased expression of ERN1 mRNA] (PMID 36966900)
- 1-((3-benzyl-3-methyl-2,3-dihydro-1-benzofuran-6-yl)carbonyl)piperidine inhibits the reaction [Paclitaxel results in increased expression of FOSB protein alternative form] (PMID 30414958)
- parthenolide inhibits the reaction [Paclitaxel results in decreased expression of GPX2 mRNA] (PMID 37949423)
- 1-((3-benzyl-3-methyl-2,3-dihydro-1-benzofuran-6-yl)carbonyl)piperidine inhibits the reaction [Paclitaxel results in increased expression of GRIA1 protein] (PMID 30414958)
- 1-((3-benzyl-3-methyl-2,3-dihydro-1-benzofuran-6-yl)carbonyl)piperidine inhibits the reaction [Paclitaxel results in increased expression of GRIN2B protein] (PMID 30414958)
- 2-(2-amino-3-methoxyphenyl)-4H-1-benzopyran-4-one inhibits the reaction [Trimetazidine inhibits the reaction [Paclitaxel results in decreased expression of GRN mRNA]] (PMID 35662665)
- Trimetazidine inhibits the reaction [Paclitaxel results in decreased expression of GRN mRNA] (PMID 35662665)
- parthenolide inhibits the reaction [Paclitaxel results in decreased activity of GSR protein] (PMID 37949423)
- parthenolide inhibits the reaction [Paclitaxel results in decreased expression of GSR mRNA] (PMID 37949423)
- parthenolide inhibits the reaction [Paclitaxel results in decreased expression of GSTA5 mRNA] (PMID 37949423)
- Hesperidin inhibits the reaction [Paclitaxel results in decreased expression of HMOX1 mRNA] (PMID 35921949, 36966900)
- Hesperidin inhibits the reaction [Paclitaxel results in increased expression of HSPA5 mRNA] (PMID 36966900)
- [1-((3-benzyl-3-methyl-2,3-dihydro-1-benzofuran-6-yl)carbonyl)piperidine co-treated with Paclitaxel] results in increased expression of IL10 protein (PMID 30414958)
- Hesperidin inhibits the reaction [Paclitaxel results in increased expression of IL1B mRNA] (PMID 35921949, 36966900)
- Hesperidin inhibits the reaction [Paclitaxel results in increased expression of IL1B protein] (PMID 36966900)
- Minocycline inhibits the reaction [Paclitaxel results in increased expression of IL1B protein] (PMID 38459698)
- necrostatin-1 inhibits the reaction [Paclitaxel results in increased expression of IL1B protein] (PMID 34056794, 38459698)
- 2-(2-amino-3-methoxyphenyl)-4H-1-benzopyran-4-one inhibits the reaction [Trimetazidine inhibits the reaction [Paclitaxel results in increased expression of IL20 protein]] (PMID 35662665)
- Trimetazidine inhibits the reaction [Paclitaxel results in increased expression of IL20 protein] (PMID 35662665)
- Hesperidin inhibits the reaction [Paclitaxel results in increased expression of IL6 mRNA] (PMID 35921949)
- 1-((3-benzyl-3-methyl-2,3-dihydro-1-benzofuran-6-yl)carbonyl)piperidine inhibits the reaction [Paclitaxel results in increased expression of IRF8 mRNA] (PMID 30414958)
- 1-((3-benzyl-3-methyl-2,3-dihydro-1-benzofuran-6-yl)carbonyl)piperidine inhibits the reaction [Paclitaxel results in increased expression of IRF8 protein] (PMID 30414958)
- Paclitaxel promotes the reaction [RELA protein binds to IRF8 promoter] (PMID 30414958)
- ITGA2 protein results in increased susceptibility to Paclitaxel (PMID 18234883)
- ITGB1 results in increased susceptibility to Paclitaxel (PMID 14984413)
- Hesperidin inhibits the reaction [Paclitaxel results in increased expression of MAP1LC3A mRNA] (PMID 35921949)
- Hesperidin inhibits the reaction [Paclitaxel results in increased expression of MAP1LC3B mRNA] (PMID 35921949)
- 2-(2-amino-3-methoxyphenyl)-4H-1-benzopyran-4-one inhibits the reaction [Trimetazidine inhibits the reaction [Paclitaxel results in decreased phosphorylation of MAPK1 protein]] (PMID 35662665)
- Trimetazidine inhibits the reaction [Paclitaxel results in decreased phosphorylation of MAPK1 protein] (PMID 35662665)
- Hesperidin inhibits the reaction [Paclitaxel results in increased expression of MAPK14 mRNA] (PMID 35921949)
- 2-(2-amino-3-methoxyphenyl)-4H-1-benzopyran-4-one inhibits the reaction [Trimetazidine inhibits the reaction [Paclitaxel results in decreased phosphorylation of MAPK3 protein]] (PMID 35662665)
- Trimetazidine inhibits the reaction [Paclitaxel results in decreased phosphorylation of MAPK3 protein] (PMID 35662665)
- Paclitaxel inhibits the reaction [annonacin affects the localization of MAPT protein] (PMID 17634376)
- Paclitaxel inhibits the reaction [Cadmium results in increased phosphorylation of MAPT protein] (PMID 26582496)
- Minocycline inhibits the reaction [Paclitaxel results in increased expression of MLKL protein] (PMID 38459698)
- necrostatin-1 inhibits the reaction [Paclitaxel results in increased expression of MLKL protein] (PMID 34056794, 38459698)
- Hesperidin inhibits the reaction [Paclitaxel results in increased expression of MMP2 mRNA] (PMID 35921949)
- Hesperidin inhibits the reaction [Paclitaxel results in increased expression of MMP9 mRNA] (PMID 35921949)
- 2-(2-amino-3-methoxyphenyl)-4H-1-benzopyran-4-one inhibits the reaction [Trimetazidine inhibits the reaction [Paclitaxel results in increased expression of MPO protein]] (PMID 35662665)
- Trimetazidine inhibits the reaction [Paclitaxel results in increased expression of MPO protein] (PMID 35662665)
- royal jelly inhibits the reaction [Paclitaxel results in decreased expression of MYC mRNA] (PMID 27496854)
- 2-(2-amino-3-methoxyphenyl)-4H-1-benzopyran-4-one inhibits the reaction [Trimetazidine inhibits the reaction [Paclitaxel results in increased expression of NEFL protein]] (PMID 35662665)
- Trimetazidine inhibits the reaction [Paclitaxel results in increased expression of NEFL protein] (PMID 35662665)
- Hesperidin inhibits the reaction [Paclitaxel results in decreased expression of NFE2L2 mRNA] (PMID 35921949, 36966900)
- Hesperidin inhibits the reaction [Paclitaxel results in increased expression of NFKB1 mRNA] (PMID 35921949, 36966900)
- NGF protein results in decreased susceptibility to Paclitaxel (PMID 10553948, 9622663)
- Tretinoin inhibits the reaction [Paclitaxel results in decreased expression of NGF protein] (PMID 21865574)
- parthenolide inhibits the reaction [Paclitaxel results in increased expression of NOS2 protein] (PMID 37949423)
- 2-(2-amino-3-methoxyphenyl)-4H-1-benzopyran-4-one inhibits the reaction [Trimetazidine inhibits the reaction [Paclitaxel results in decreased expression of NOTCH1 mRNA]] (PMID 35662665)
- Trimetazidine inhibits the reaction [Paclitaxel results in decreased expression of NOTCH1 mRNA] (PMID 35662665)
- 1-((3-benzyl-3-methyl-2,3-dihydro-1-benzofuran-6-yl)carbonyl)piperidine inhibits the reaction [Paclitaxel results in increased expression of P2RX4 protein] (PMID 30414958)
- PRKCE protein affects the susceptibility to Paclitaxel (PMID 11738263)
- Tretinoin promotes the reaction [Paclitaxel results in increased expression of RARB mRNA] (PMID 21865574)
- 1-((3-benzyl-3-methyl-2,3-dihydro-1-benzofuran-6-yl)carbonyl)piperidine inhibits the reaction [Paclitaxel results in increased phosphorylation of RELA protein] (PMID 30414958)
- Minocycline inhibits the reaction [Paclitaxel results in increased expression of RIPK3 protein] (PMID 38459698)
- necrostatin-1 inhibits the reaction [Paclitaxel results in increased expression of RIPK3 protein] (PMID 34056794, 38459698)
- 1-((3-benzyl-3-methyl-2,3-dihydro-1-benzofuran-6-yl)carbonyl)piperidine inhibits the reaction [Paclitaxel results in decreased expression of SLC12A5 protein] (PMID 30414958)
- 2-(2-amino-3-methoxyphenyl)-4H-1-benzopyran-4-one inhibits the reaction [Trimetazidine inhibits the reaction [Paclitaxel results in decreased expression of SLPI mRNA]] (PMID 35662665)
- Trimetazidine inhibits the reaction [Paclitaxel results in decreased expression of SLPI mRNA] (PMID 35662665)
- parthenolide inhibits the reaction [Paclitaxel results in decreased expression of SOD1 mRNA] (PMID 37949423)
- Cromolyn Sodium inhibits the reaction [Paclitaxel results in increased expression of TAC1 protein] (PMID 15033348)
- pemirolast inhibits the reaction [Paclitaxel results in increased expression of TAC1 protein] (PMID 15033348)
- pemirolast inhibits the reaction [Paclitaxel results in increased secretion of TAC1 protein alternative form] (PMID 21233199)
- Hesperidin inhibits the reaction [Paclitaxel results in increased expression of TNF mRNA] (PMID 35921949, 36966900)
- Hesperidin inhibits the reaction [Paclitaxel results in increased expression of TNF protein] (PMID 36966900)
- Minocycline inhibits the reaction [Paclitaxel results in increased expression of TNF protein] (PMID 38459698)
- necrostatin-1 inhibits the reaction [Paclitaxel results in increased expression of TNF protein] (PMID 34056794, 38459698)

Effects on cell and tissue processes:
- Paclitaxel inhibits the reaction [Colchicine results in increased apoptotic DNA fragmentation], in Cerebellum, Neurons (PMID 7537689)
